mbnl2 (ZFIN:ZDB-GENE-030131-9582)
Organism: Danio rerio
Type: Gene Ontology causal activity model

Annotated activities:
- mbnl2 acts causally upstream of or within muscle organ development [PMID 21303839]
- mbnl2 acts causally upstream of or within eye development [PMID 21303839]
- mbnl2 acts causally upstream of or within chordate embryonic development [PMID 21303839]
- mbnl2 acts causally upstream of or within muscle cell development [PMID 21303839]
- mbnl2 acts causally upstream of or within heart development [PMID 21303839]